Reaction: 2-oxo-3-sulfanylpropanoate (MNXM1214) + Thioredoxin (MNXM741334) = hydrogen sulfide (MNXM1366460) + H(+) (MNXM1) + pyruvate (MNXM23) + Thioredoxin disulfide (MNXM729077)
Mass and charge balanced.
Compounds:
- 2-oxo-3-sulfanylpropanoate (MNXM1214; chebi:57678), C3H3O3S, charge -1, SMILES O=C([O-])C(=O)CS
- Thioredoxin (MNXM741334; keggC:C00342), C10H14N4O4S2*4, charge 0, SMILES [*]N[C@@H](CS)C(=O)N[C@@H]([*])C(=O)N[C@@H]([*])C(=O)N[C@@H](CS)C([*])=O
- hydrogen sulfide (MNXM1366460; chebi:29919), HS, charge -1, SMILES [H][S-]
- H(+) (MNXM1; mnx:PROTON), H, charge 1, SMILES [H+]
- pyruvate (MNXM23; chebi:15361), C3H3O3, charge -1, SMILES CC(=O)C(=O)[O-]
- Thioredoxin disulfide (MNXM729077; keggC:C00343), C10H12N4O4S2*4, charge 0, SMILES [*]N[C@H]1CSSC[C@@H](C([*])=O)NC(=O)[C@H]([*])NC(=O)[C@H]([*])NC1=O

The same reaction in each source database:
- KEGG: Mercaptopyruvate + Thioredoxin <=> Hydrogen sulfide + Pyruvate + Thioredoxin disulfide

Names: 3-mercaptopyruvate:sulfide sulfurtransferase; 3-mercaptopyruvate sulfurtransferase
EC numbers: 2.8.1.2 (3-mercaptopyruvate sulfurtransferase)
Source identifiers: KEGG R03105
MetaNetX MNXR146788
